Compound: Glycerone
KEGG compound C00184
Also called: Dihydroxyacetone; 1,3-Dihydroxyacetone; 1,3-Dihydroxy-2-propanone; 1,3-Dihydroxypropan-2-one

[Properties]
Formula: C3H6O3
Exact mass: 90.0317
Mol weight: 90.08

[Reactions]
Glycerone phosphate + H2O <=> Glycerone + Orthophosphate (R01010, EC 3.1.3.1, 3.1.3.2)
ATP + Glycerone <=> ADP + Glycerone phosphate (R01011, EC 2.7.1.29)
Phosphoenolpyruvate + Glycerone <=> Pyruvate + Glycerone phosphate (R01012, EC 2.7.1.121)
Glycerol + NAD+ <=> Glycerone + NADH + H+ (R01034, EC 1.1.1.6)
Glycerol + NADP+ <=> Glycerone + NADPH + H+ (R01039, EC 1.1.1.156)
Glycerol + Acceptor <=> Glycerone + Reduced acceptor (R01045, EC 1.1.99.22)
D-Xylulose 5-phosphate + Formaldehyde <=> D-Glyceraldehyde 3-phosphate + Glycerone (R01440, EC 2.2.1.3)
alpha,beta-Dihydroxyethyl-TPP + Formaldehyde <=> Thiamin diphosphate + Glycerone (R06862, EC 2.2.1.3)
Cyclic dehypoxanthine futalosine <=> 1,4-Dihydroxy-6-naphthoate + Glycerone (R08589, EC 4.1.99.29, 1.14.-.-)

[Pathways]
Glycerolipid metabolism (map00561)
Methane metabolism (map00680)
Metabolic pathways (map01100)
Biosynthesis of secondary metabolites (map01110)
Microbial metabolism in diverse environments (map01120)
Carbon metabolism (map01200)

[Modules]
Formaldehyde assimilation, xylulose monophosphate pathway (M00344)

[Classification]
Compounds with biological roles > Carbohydrates > Monosaccharides > Ketoses

[Comment]
Same as: D07841

[Cross-references]
CAS: 96-26-4
PubChem: 3484
ChEBI: 16016
PDB-CCD: 2HA[PDBj]
J-GLOBAL: J4.719H
